MNXR111606: R08023

Reaction: (E)-4-coumarate = naringin chalcone
Not balanced or not checked.
Compounds:
- (E)-4-coumarate (MNXM1370019; chebi:12876), C9H7O3, charge -1, SMILES O=C([O-])/C=C/C1=CC=C(O)C=C1
- naringin chalcone (MNXM7589; chebi:80492), C27H32O14, charge 0, SMILES C[C@@H]1O[C@@H](O[C@H]2[C@H](OC3=CC(O)=C(C(=O)/C=C/C4=CC=C(O)C=C4)C(O)=C3)O[C@H](CO)[C@@H](O)[C@@H]2O)[C@H](O)[C@H](O)[C@H]1O

The same reaction in each source database:
- KEGG R08023: 4-Coumarate <=> Naringin chalcone
- ModelSEED rxn07813 (R08023): 4-Coumarate = Naringin chalcone
